SynGO synapse annotation of Lrfn2
GO-CAM causal activity model. Organism: Mus musculus.
Rationale: Enhanced LTP and reduction of the AMPAR/NMDAR ratio in the hippocampal Shaffer collateral-CA1 synapse pathway in LRFN2 KO mice.. Experimental description: Methods Generation of Lrfn2 KO mice A BAC clone containing Lrfn2 was purchased from BACPAC resources of the Children's Hospital Oakland Research Institute. An Lrfn2 targeting vector was constructed to replace exon 2, which contains the ATG translation initiation codon, with a neomycin resistance gene cassette flanked by a loxP sequence (Neo). Homologous genomic DNA with the Neo cassette was joined with a diphtheria toxin-a cassette for negative selection. Linearized targeting vectors were electroporated into E14 ES cells, and homologous recombinants were isolated by G418 selection. The ES clones were screened by Southern blot analysis. Correctly targeted ES clones were injected into blastocysts of C57BL/6J mice, which were then used to produce chimeric mice. After confirmation of germline transmission, the Neo cassette was removed by crossing mice that had germline transmission with transgenic mice expressing Cre recombinase in germ cells.
Gene products: Lrfn2

Annotated activities:
1. activity of Lrfn2 [PMID 28604739]
   part of: modulation of chemical synaptic transmission (occurs in Schaffer collateral - CA1 synapse) [PMID 28604739]
2. activity of Lrfn2 [PMID 28604739]
   part of: modulation of chemical synaptic transmission (occurs in hippocampal formation) [PMID 28604739]